Complex: daf-16-ftt-2 complex
Organism: Caenorhabditis elegans
Complex Portal accession: CPX-3882

The complex functions in the insulin-like daf-2 (Q968Y9) signaling pathway to negatively regulate the transcriptional activity of the forkhead transcription factor FOXO/daf-16 (O16850). Binding of fft-2 (Q20655) to daf-16 sequesters daf-16 to the cytoplasm. This negatively regulates the expression of daf-16 target genes which are involved in a range of processes including apoptosis, the oxidative stress response, DNA repair and metabolism.

Gene Ontology: protein sequestering activity (GO:0140311); negative regulation of gene expression (GO:0010629); cytoplasm (GO:0005737)

Components:
1. daf-16 (Forkhead box protein O, UniProt O16850)
2. ftt-2 (14-3-3-like protein 2, UniProt Q20655)

Evidence: biological system reconstruction evidence based on inference from background scientific knowledge used in manual assertion (ECO:0005547)
References: PMID 17098225, PMID 16860373, PMID 16777605